Relations of Homo sapiens PTER in Comparative Toxicogenomics Database, through Pathway Commons
This database curates links between chemicals and genes. Its gene-to-gene pairs are inferred by rule, often only because both genes are linked to the same chemical, so the cited papers may not show a direct effect.

PTER has its expression controlled by PPARA [PMID 19710929].
PTER is affected by (-)-epigallocatechin 3-gallate [PMID 22079256]; 2,2',4,4'-Tetrabromodiphenyl ether [PMID 31675489]; 2,4,6-tribromophenol [PMID 31675489]; 2,4-dibromophenyl 2,4,6-tribromophenyl ether [PMID 31675489]; 3,3',5,5'-tetrabromobisphenol A [PMID 31675489]; 4,4'-sulfonyldiphenol [PMID 34186270]; Resveratrol [PMID 23557933]; aflatoxin B1 [PMID 30157460]; all-trans-retinoic acid [PMID 33167477]; benzo[a]pyrene [PMID 27901495]; benzo[a]pyrene diol epoxide I [PMID 20018196]; bisphenol A [PMID 31601247, 34186270]; chromium(6+) [PMID 30690063]; copper(II) sulfate [PMID 19549813]; cyclosporin A [PMID 20106945, 27989131]; decabromodiphenyl ether [PMID 31675489]; dicrotophos [PMID 28302478]; doxorubicin [PMID 29803840]; gallic acid [PMID 34408198]; ivermectin [PMID 32959892]; methyl methanesulfonate [PMID 23649840, 26011545]; methylmercury chloride [PMID 23179753, 27188386]; paracetamol [PMID 26690555]; pirinixic acid [PMID 19710929]; potassium chromate [PMID 22079256, 22714537].
PTER is affected by sulforaphane [PMID 31838189]; trichostatin A [PMID 24935251]; urethane [PMID 28818685]; valproic acid [PMID 17963808, 24935251, 25979313]; vorinostat [PMID 27188386].